Benzofuro(3,2-d)pyrimidin-4(3H)-one, 8-chloro-2-((2S)-2-pyrrolidinyl)-
Type: chemical
Organism: Homo sapiens
Identifier: CID:135564632

Targets:
- Benzofuro(3,2-d)pyrimidin-4(3H)-one, 8-chloro-2-((2S)-2-pyrrolidinyl)- (chemical) down-regulates the activity of CDC7 by chemical inhibition. PMID 22560567